Text mining of the figure suggests these Homo sapiens genes: PREB, STK24, FAR1

Caption: (A) Mating pheromone signaling pathway described in S. cerevisiae . (B) S. cerevisiae mating pheromone signaling pathway components and the homologous genes annotated in Paracoccidioides and A. fumigatus databases. Genes not annotated in databases are denoted N.A. (C) Alignment of α-pheromone precursor peptide sequences from Paracoccidioides strains and H. capsulatum. The Kex2 peptidase recognition site (KR) and the mature pheromone are indicated by blue and red boxes, respectively.
Paper: Functionality of the Paracoccidioides Mating α-Pheromone-Receptor System. Jéssica A. Gomes-Rezende, et al. PLoS One. 2012;7(10):e47033. PMC3464258, F1
Pathway figure: Functionality of the Paracoccidioides Mating Alpha-Pheromone-Receptor System
